G-protein signaling modulator 3
KEGG ortholog K15838
Symbol: GPSM3, AGS4

[Pathways]
* NOD-like receptor signaling pathway (map04621)

[Genes in model organisms]
* Homo sapiens (human): GPSM3
* Mus musculus (house mouse): Gpsm3
* Rattus norvegicus (rat): Gpsm3

[Cross-references]
* GO: 0005096

[References]
* Cao X et al. Identification and characterization of AGS4: a protein containing three G-protein regulatory motifs that regulate the activation state of Gialpha. J Biol Chem 279:27567-74 (2004) PMID:15096500
